CXCR4/CXCL12 Activities in the Tumor Microenvironment and Implications for Tumor Immunotherapy
CXCR4/CXCL12 Activities in the Tumor Microenvironment and Implications for Tumor Immunotherapy. Rosanna Mezzapelle, et al. Cancers (Basel). 2022 May;14(9):2314. PMC9105267, F1

CXCR4 membrane interactors and CXCL12-activated signal transduction pathways. (A) CXCL12 binding to CXCR4 leads to the activation of G protein-dependent signaling, MAPK, PI3K and PLC pathways, resulting in diverse biological outcomes such as calcium mobilization, cell proliferation, differentiation, migration and adhesion. CXCR4 can form a heterodimer with ACKR3 (CXCR7), which contributes to modulate CXCL12/CXCR4 signaling. ACKR3 impairs CXCR4-mediated G-protein activation and calcium responses. (B) In T cells, CXCR4 interacts with CD3/TCR. The activation of CXCR4 by CXCL12 induces the formation of the immunological synapsis with antigen presenting cells (APCs) and the activation of the RAS-ERK pathway. The interaction of the TCR with CXCR4 causes the phosphorylation of CXCR4-S339, which leads to PREX-Rac1 activation and to cytokine synthesis and secretion. (C) CXCR4 and CD47 are in contact in cancer cells; the binding to CXCR4 of CXCL12 or BoxA, a truncated form of HMGB1, promotes co-internalization of CXCR4-CD47. Reduction of surface CD47 impairs its recognition by SIRPα, allowing tumor cell phagocytosis by macrophages.

Possible Homo sapiens genes, matched automatically to the figure's text: CXCR4, ACKR3, CXCL12, PREX1, RAC1, CD38, APC, ZAP70, CD47, SIRPA
Possible Mus musculus genes, matched automatically to the figure's text: Cxcr4, Ackr3, Cxcl12, Prex1, Rac1, Cd38, Apc, Zap70, ras, Cd47, Sirpa
